(8Z,11Z,14Z,17Z,20Z,23Z)-hexacosahexaenoyl-CoA (cpd40425) in ModelSEED biochemistry

formula C47H70N7O17P3S, charge -4; SMILES CC/C=C\C/C=C\C/C=C\C/C=C\C/C=C\C/C=C\CCCCCCC(=O)SCCNC(=O)CCNC(=O)[C@H](O)C(C)(C)COP(=O)([O-])OP(=O)([O-])OC[C@H]1O[C@@H](n2cnc3c(N)ncnc32)[C@H](O)[C@@H]1OP(=O)([O-])[O-]; InChIKey GDFIQBSSDWNLSB-YIHFRTTKSA-J

Synonyms: (8Z,11Z,14Z,17Z,20Z,23Z)-hexacosa-8,11,14,17,20,23-hexaenoyl-CoA; (8Z,11Z,14Z,17Z,20Z,23Z)-hexacosahexaenoyl-coenzyme A(4-); 3'-phosphonatoadenosine 5'-{3-[(3R)-4-({3-[(2-{[(8Z,11Z,14Z,17Z,20Z,23Z)-hexacosa-8,11,14,17,20,23-hexaenoyl]sulfanyl}ethyl)amino]-3-hydroxy-3-oxopropyl}amino)-2,2-dimethyl-4-oxobutyl] diphosphate}; all-cis-8,11,14,17,20,23-hexacosahexaenoyl-CoA; C26:6(omega-3)-CoA(4-); all-cis-(omega-3)-hexacosahexaenoyl-CoA(4-); hexacosahexaenoyl-CoA

MetaCyc CPD-22053; ChEBI 74306

Formed in:
- NADPH + H+ + (2E,8Z,11Z,14Z,17Z,20Z,23Z)-hexacosaheptaenoyl-CoA => NADP + (8Z,11Z,14Z,17Z,20Z,23Z)-hexacosahexaenoyl-CoA (rxn51016)
Consumed in:
- H+ + Malonyl-CoA + (8Z,11Z,14Z,17Z,20Z,23Z)-hexacosahexaenoyl-CoA <=> CoA + CO2 + 3-oxo-(10Z,13Z,16Z,19Z,22Z,25Z)-octacosahexaenoyl-CoA (rxn50582)